Protein complexes predicted from mass spectrometry experiments, hu.MAP 3.0, confidence level 5 of 6 (1 is the highest)
Organism: Homo sapiens
Each line gives the genes, then the name.

IGSF3, CDR2, C4orf46, FAM184A -> Complex 10916.1
MTRFR, MTRF1L, HEMK1 -> Complex 10917.1
VWC2L, ERI3, ATF1, ARHGAP22, SPX -> Complex 10918.1
BLVRB, GMPS, USP14, UBE2L3, PTPN11 -> Complex 10919.1
EFCAB14, LGALS1, ACE, CR2, ITGA1, NECTIN1, MEGF9, NAGPA -> Complex 10920.1
GPM6B, FZD2, ADGRG5, TSPAN10, XKR8 -> Complex 10921.1
LPL, GALC, TRMT11, EEF2KMT, TRMT112 -> Complex 10922.1
TMEM192, SEMA4A, LEMD3 -> Complex 10923.1
AGPS, PHYH, PEX14, PEX5, PEX39, NANOS1 -> Complex 10924.1
MAP1LC3B2, GABARAP, GABARAPL2, TBC1D25, ATG3 -> Complex 10925.1
LRRC73, SPRYD7, DAZAP1 -> Complex 10926.1
ARVCF, CTNND1, CDH1, CDH2, CDH3, APC, CTNNA2, CTNNA1, CTNNB1, CDH4, CDH8, CDH11, CDH12, CDH24, ZFP82, CTNNBIP1, CTNNA3, CDH10 -> Complex 10927.1
NUP155, NUP35, SENP2 -> Complex 10928.1
CACNB4, SLC35A1, CHI3L2, TBC1D22A, ACBD3, TBC1D22B -> Complex 10929.1
UNC119B, SPDEF, UNC119, AVPI1, DENND4C, CYS1, RNF34, RSPRY1, MACIR, PSKH2, CFAP74, PALD1, LZTS1 -> Complex 10930.1
PREP, UBE2H, STAC2, SGPP2, CARHSP1 -> Complex 10931.1
NPTXR, FGF19, NPTX2, NPTX1 -> Complex 10932.1
CEBPB, ATF4, DDIT3, CEBPA, CEBPG, SPATA1, TLK2, TLK1 -> Complex 10933.1
CAND2, CTAG2, ALDH3A2, TBC1D9B, TBC1D9 -> Complex 10934.1
HAS3, NCR1, SYP, TMEM183A -> Complex 10935.1
DNPH1, FOSL1, ETV5, ETV1, UBE2E1, DET1, STK40, COP1, TRIB2, ROBO3, TRIB1 -> Complex 10936.1
HNRNPA1, HNRNPA1L2, HNRNPAB -> Complex 10937.1
METTL15, CDX1, PDZD11, KBTBD6, RBFA, KBTBD8, DOK4, KBTBD7, TEFM, GREM2 -> Complex 10938.1
CCIN, KLHL26, NUDCD3, KLHL28, BTBD7, KLHL14, KLHL9, KLHL13, FBXL17, USP25, KLHL20, KLHL27 -> Complex 10939.1
SNAPIN, BLOC1S1, TEX35, BLOC1S3, BLOC1S2, BLOC1S5, BCAS4, BORCS5, BORCS7, DTNBP1, BORCS8, BORCS6, SRCIN1, BLOC1S4, CLIP2, BLOC1S6, ODF2L -> Complex 10940.1
SH2B2, IRF6, PRPSAP2, TJP3, PRPS2, PRPS1L1, PRPS1, LIPE, PRPSAP1, ELF2, ACSS2, IVNS1ABP -> Complex 10941.1
PFDN6, PFDN1, TYMS, FBXW4, VBP1, MARCHF9, PFDN5, KATNB1, MTFR1L, RC3H2, PFDN4, WSB2, PFDN2 -> Complex 10942.1
EIF5B, PRRC2A, G3BP1, UBAP2L, UBAP2 -> Complex 10943.1
LZTS3, C1R, C1S, CCDC6, C1RL -> Complex 10944.1
CACNB4, SLC35A1, TBC1D22A, ACBD3, LIME1 -> Complex 10945.1
SH3BP5L, THG1L, PACSIN2 -> Complex 10946.1
PABPN1L, PMPCB, SPINK2, GCHFR, PMPCA, ODAPH, MEI1, NUDT8, UNKL -> Complex 10947.1
UROD, RAB38, RAB32 -> Complex 10948.1
RLN2, RLN1, BACE1, ACTN3, NMS -> Complex 10949.1
TGFB1I1, PCDHGA12, PCDHGA9, PCDHGA8, PCDHGA7, PCDHGA5, PCDHGA4, PCDHGA3 -> Complex 10950.1
HMMR, GLCCI1, SECISBP2L, SACK1D, CIZ1 -> Complex 10951.1
E4F1, ABT1 -> Complex 10952.1
MMP10, ADCYAP1, OPTC, PCSK1N -> Complex 10953.1
CPNE9, CPNE5, RAD54B -> Complex 10954.1
TSPAN6, ECEL1, CTAGE6, TLR10, B3GNT4, CCPG1 -> Complex 10955.1
